A lipid-related gene of Homo sapiens (LIPID MAPS Proteome Database).

Summary: This protein is expressed by in vitro differentiated macrophages but not freshly isolated monocytes. Although sequence analysis identifies seven potential transmembrane domains, this protein has little homology to G-protein receptors and it has not been positively identified as a receptor. A suggested alternative function is that of an ion channel protein in maturing macrophages. [provided by RefSeq, Jul 2008]
Function: Involved in the dynamics of lysosomal membranes associated with microglial activation following brain lesion.
Similarity: Belongs to the ADIPOR family.
Subcellular Location: Late endosome membrane ; Multi- pass membrane protein . Lysosome membrane {ECO
Tissue Specificity: Exhibits relatively ubiquitous expression with preferential expression in mature (in vitro differentiated) macrophages.
GO function: receptor activity (TAS)
GO process: cytolysis (IEA)
GO component: endosome (IEA); integral component of plasma membrane (TAS); lysosome (IEA); membrane (TAS)
Domains: AdipoR/Haemolysin-III-related; Hly-III

The entry described above is MMD, monocyte to macrophage differentiation-associated (Homo sapiens).